# Allyl alcohol
KEGG compound C02001
Also called: 2-Propen-1-ol

## Properties
- Formula: C3H6O
- Exact mass: 58.0419
- Mol weight: 58.08

## Reactions
- Allyl alcohol + NADP+ <=> Acrolein + NADPH + H+ (R03572, EC 1.1.1.54)

## Classification
- Pesticides > Pesticides > Herbicides > Others

## Cross-references
- CAS: 107-18-6
- PubChem: 5097
- ChEBI: 16605
- PDB-CCD: 5VQ[PDBj]
- J-GLOBAL: J4.059B
